Reaction: 2-Methylnaphthalene + CYP73A1 <-> Enzyme-inhibitor complex (SABIO-RK)

Helianthus tuberosus: trans-cinnamate 4-monooxygenase (EC 1.14.14.91), CYP73A1 (Q04468). Source: Design of fluorescent substrates and potent inhibitors of CYP73As, P450s that catalyze 4-hydroxylation of cinnamic acid in higher plants (PMID 9398253).
  2-Methylnaphthalene + CYP73A1 => Enzyme-inhibitor complex; tissue tuber